MNXR195572: reaction in the MetaNetX namespace

Reaction: selenite + menaquinone-8 + H2O = menaquinol-8 + selenate
Mass and charge balanced.

The same reaction in each source database:
- Rhea 34939: selenite + menaquinone-8 + H2O = selenate + menaquinol-8
